# (R)-3-(Tetradecanoyloxy)hexadecanoic acid
KEGG compound C22026

[Properties]
  Formula: C30H58O4
  Exact mass: 482.4335
  Mol weight: 482.78

[Reactions]
  4'-Dephosphorylated 1-PEtN-KDO-lipid A + H2O <=> H. pylori KDO-lipid A + (R)-3-(Tetradecanoyloxy)hexadecanoic acid (R12204, EC 3.1.1.-)

[Cross-references]
  PubChem: 384585086
